Pathway figure: Proposed biosynthetic pathway of diphthamide
Paper: THE BIOSYNTHESIS AND BIOLOGICAL FUNCTION OF DIPHTHAMIDE. Xiaoyang Su, et al. Crit Rev Biochem Mol Biol. ;48(6):515-521. PMC4280834, F2
Text mining of the figure suggests these Homo sapiens genes: DPH5, DPH1, DPH2, DPH3, DPH7, DPH6

Caption: The proposed biosynthetic pathway of diphthamide. A color version of the figure is available online.
